Pisd-ps2: innate immunity interactions
Curated in InnateDB. Organism: Mus musculus.

- Zfp322a interacts with Pisd-ps2 (physical association; Pisd-ps2 dna). chromatin immunoprecipitation array, embryonic stem cell line, PMID 24550733